BenR regulon
Corynebacterium glutamicum ATCC 13032, RegPrecise 3

Biological process: Benzoate degradation
Regulator family: LuxR
Regulator locus tag: cg2641
Regulog: BenR - Corynebacteriaceae
Regulator type: Transcription factor
Regulation mode: activator (repressor)
Size: 9 genes in 3 operons
Method: comparative genomics reconstruction; positions are relative to the first gene's start codon

Regulated operons:
Operon benA-benB-benC-benD
  Site: CCTAGGAATTCCCCTAAT at -166 (score 5.5)
  benA (cg2637): Benzoate 1,2-dioxygenase alpha subunit (EC 1.14.12.10)
  benB (cg2638): Benzoate 1,2-dioxygenase beta subunit (EC 1.14.12.10)
  benC (cg2639): benzoate dioxygenase, ferredoxin reductase component
  benD (cg2640): 1,2-dihydroxycyclohexa-3,5-diene-1-carboxylate dehydrogenase (EC 1.3.1.25)
Operon benK-benE
  Site: TTTAGGGCTATCCCTAGT at -108 (score 5.5)
  benK (cg2642): Benzoate transporter, MFS family
  benE (cg2643): Benzoate transporter
Operon catA-catB-catC
  Site: ATTAGGGGAATTCCTAGG at -269 (score 5.5)
  catA (cg2636): Protocatechuate 3,4-dioxygenase beta subunit (EC 1.13.11.1)
  catB (cg2635): Muconate cycloisomerase (EC 5.5.1.1)
  catC (cg2634): Muconolactone isomerase (EC 5.3.3.4)
